MNXR172420: reaction in the MetaNetX namespace

Reaction: FKBP38 + mTOR_Raptor_PRAS40 = mTOR_Raptor_PRAS40_FKBP38
Not balanced or not checked.

The same reaction in each source database:
- SABIO-RK 14574: FKBP38 + mTOR_Raptor_PRAS40 = mTOR_Raptor_PRAS40_FKBP38
